Eif4a1: innate immunity interactions
Curated in InnateDB. Organism: Mus musculus.

Eed interacts with Eif4a1 (physical association). coimmunoprecipitation, stem cell, embryo, PMID 24457600; affinity chromatography technology, PMID 24457600
Eif3b interacts with Eif4a1 (physical association). coimmunoprecipitation, fibroblast, PMID 16541103; anti bait coimmunoprecipitation, PMID 16541103
Eif4g1 physically interacts with Eif4a1 (physical interaction). coimmunoprecipitation, fibroblast, PMID 16541103; isothermal titration calorimetry, PMID 19153607